Selenocysteinyl-tRNA(Sec) biosynthesis in Clostridium botulinum (strain Alaska E43 / Type E3)

Class: Aminoacyl-tRNA biosynthesis

Sub-pathway: L-seryl-tRNA(Sec) from L-serine and tRNA(Sec)
Step 1 of 1: Serine--tRNA ligase, gene serS (CLH_0018), UniProt B2UX54, EC 6.1.1.11
  tRNA(Ser) + L-serine + ATP = L-seryl-tRNA(Ser) + AMP + diphosphate + H(+) [RHEA:12292]
  tRNA(Sec) + L-serine + ATP = L-seryl-tRNA(Sec) + AMP + diphosphate + H(+) [RHEA:42580]
  Location: Cytoplasm
  Evidence for the pathway: by sequence model
